EC 3.4.24.59: mitochondrial intermediate peptidase

Reaction catalysed:
- Release of an N-terminal octapeptide as second stage of processing of some proteins imported into the mitochondrion
Comments:
- Natural substrates are precursor proteins that have already been processed by mitochondrial processing peptidase.
- Belongs to peptidase family M3.
Class: Hydrolases (EC 3.-.-.-) > Acting on peptide bonds (peptidases) (EC 3.4.-.-) > Metalloendopeptidases (EC 3.4.24.-)
Cofactors recorded on its proteins: Zn(2+) (44)

Swiss-Prot proteins (44 in 42 organisms):
- Aspergillus clavatus (strain ATCC 1007 / CBS 513.65 / DSM 816 / NCTC 3887 / NRRL 1 / QM 1276 / 107): oct1 (A1CTP5)
- Aspergillus fischeri (strain ATCC 1020 / DSM 3700 / CBS 544.65 / FGSC A1164 / JCM 1740 / NRRL 181 / WB 181) (Neosartorya fischeri): oct1 (A1DMR2)
- Aspergillus fumigatus (strain ATCC MYA-4609 / CBS 101355 / FGSC A1100 / Af293) (Neosartorya fumigata): oct1 (Q4WMU9)
- Aspergillus fumigatus (strain CBS 144.89 / FGSC A1163 / CEA10) (Neosartorya fumigata): oct1 (B0Y7Q2)
- Aspergillus niger (strain ATCC MYA-4892 / CBS 513.88 / FGSC A1513): oct1 (A2QWM4)
- Aspergillus oryzae (strain ATCC 42149 / RIB 40) (Yellow koji mold): oct1 (Q2UN31)
- Aspergillus terreus (strain NIH 2624 / FGSC A1156): oct1 (Q0CI79)
- Botrytis cinerea (strain B05.10) (Noble rot fungus) (Botryotinia fuckeliana): oct1 (A6SHZ5)
- Candida albicans (strain SC5314 / ATCC MYA-2876) (Yeast): OCT1 (Q59RK9)
- Candida glabrata (strain ATCC 2001 / BCRC 20586 / JCM 3761 / NBRC 0622 / NRRL Y-65 / CBS 138) (Yeast) (Nakaseomyces glabratus): OCT1 (Q6FW88)
- Chaetomium globosum (strain ATCC 6205 / CBS 148.51 / DSM 1962 / NBRC 6347 / NRRL 1970) (Soil fungus): OCT1 (Q2HFL8)
- Coccidioides immitis (strain RS) (Valley fever fungus): OCT1 (Q1E8M9)
- Coprinellus disseminatus (Fairy ink cap fungus): OCT1 (Q6Y5M6)
- Coprinopsis cinerea (strain Okayama-7 / 130 / ATCC MYA-4618 / FGSC 9003) (Inky cap fungus) (Hormographiella aspergillata): OCT1 (A8N2T3)
- Coprinopsis scobicola (Ink cap fungus): OCT1 (Q6Y5M7)
- Cryptococcus deneoformans (strain B-3501A) (Cryptococcus neoformans var. neoformans serotype D): OCT1 (P0CQ19), OCT2 (P0CQ21)
- Cryptococcus deneoformans (strain JEC21 / ATCC MYA-565) (Cryptococcus neoformans var. neoformans serotype D): OCT1 (P0CQ18), OCT2 (P0CQ20)
- Debaryomyces hansenii (strain ATCC 36239 / CBS 767 / BCRC 21394 / JCM 1990 / NBRC 0083 / IGC 2968) (Yeast) (Torulaspora hansenii): OCT1 (Q6BJ61)
- Eremothecium gossypii (strain ATCC 10895 / CBS 109.51 / FGSC 9923 / NRRL Y-1056) (Yeast) (Ashbya gossypii): OCT1 (Q753X4)
- Homo sapiens (Human): MIPEP (Q99797)
- Kluyveromyces lactis (strain ATCC 8585 / CBS 2359 / DSM 70799 / NBRC 1267 / NRRL Y-1140 / WM37) (Yeast) (Candida sphaerica): OCT1 (Q6CVF7)
- Laccaria bicolor (strain S238N-H82 / ATCC MYA-4686) (Bicoloured deceiver) (Laccaria laccata var. bicolor): OCT1 (B0CRC2)
- Leucocoprinus gongylophorus (Leaf-cutting ant fungus) (Leucoagaricus gongylophorus): OCT1 (Q6VMB4)
- Lodderomyces elongisporus (strain ATCC 11503 / CBS 2605 / JCM 1781 / NBRC 1676 / NRRL YB-4239) (Yeast) (Saccharomyces elongisporus): OCT1 (A5E4V6)
- Malassezia globosa (strain ATCC MYA-4612 / CBS 7966) (Dandruff-associated fungus): OCT1 (A8QB25)
- Meyerozyma guilliermondii (strain ATCC 6260 / CBS 566 / DSM 6381 / JCM 1539 / NBRC 10279 / NRRL Y-324) (Yeast) (Candida guilliermondii): OCT1 (A5DI46)
- Mus musculus (Mouse): Mipep (A6H611)
- Mycosarcoma maydis (Corn smut fungus) (Ustilago maydis): OCT1 (Q4PBS8)
- Neurospora crassa (strain ATCC 24698 / 74-OR23-1A / CBS 708.71 / DSM 1257 / FGSC 987): oct-1 (Q7SDD5)
- Parastagonospora nodorum (strain SN15 / ATCC MYA-4574 / FGSC 10173) (Glume blotch fungus) (Phaeosphaeria nodorum): OCT1 (Q0TXL7)
- Pleurotus djamor (Pink oyster mushroom): OCT1 (Q6Y5M5)
- Pongo abelii (Sumatran orangutan) (Pongo pygmaeus abelii): MIPEP (Q5RF14)
- Pyricularia oryzae (strain 70-15 / ATCC MYA-4617 / FGSC 8958) (Rice blast fungus) (Magnaporthe oryzae): OCT1 (A4RF25)
- Rattus norvegicus (Rat): Mipep (Q01992)
- Saccharomyces cerevisiae (strain ATCC 204508 / S288c) (Baker's yeast): OCT1 (P35999)
- Saccharomyces cerevisiae (strain YJM789) (Baker's yeast): OCT1 (A6ZZI7)
- Scheffersomyces stipitis (strain ATCC 58785 / CBS 6054 / NBRC 10063 / NRRL Y-11545) (Yeast) (Pichia stipitis): OCT1 (A3LUT4)
- Schizophyllum commune (Split gill fungus): OCT1 (P37932)
- Schizosaccharomyces pombe (strain 972 / ATCC 24843) (Fission yeast): oct1 (Q10415)
- Sclerotinia sclerotiorum (strain ATCC 18683 / 1980 / Ss-1) (White mold) (Whetzelinia sclerotiorum): oct1 (A7E7L8)
- Vanderwaltozyma polyspora (strain ATCC 22028 / DSM 70294 / BCRC 21397 / CBS 2163 / NBRC 10782 / NRRL Y-8283 / UCD 57-17) (Kluyveromyces polysporus): OCT1 (A7TSL2)
- Yarrowia lipolytica (strain CLIB 122 / E 150) (Yeast) (Candida lipolytica): OCT1 (Q6CHD6)
